glycerate dehydrogenase
EC 1.1.1.29
Class: Oxidoreductases > Acting on the CH-OH group of donors > With NAD+ or NADP+ as acceptor
Systematic name: D-glycerate:NAD+ oxidoreductase
Also called: D-glycerate dehydrogenase; hydroxypyruvate reductase; (R)-glycerate:NAD+ oxidoreductase

Reaction
* D-glycerate + NAD+ = hydroxypyruvate + NADH + H+

Reactions in KEGG
* D-Glycerate + NAD+ <=> Hydroxypyruvate + NADH + H+ (R01388)
* Glycolate + NAD+ <=> Glyoxylate + NADH + H+ (R00717)

Substrates
* D-glycerate; NAD+

Products
* hydroxypyruvate; NADH; H+

Pathways
* Glycine, serine and threonine metabolism (map00260)
* Glyoxylate and dicarboxylate metabolism (map00630)
* Methane metabolism (map00680)
* Metabolic pathways (map01100)
* Biosynthesis of secondary metabolites (map01110)
* Microbial metabolism in diverse environments (map01120)

Orthologs
* glycerate dehydrogenase (HPR1, K15893): Arabidopsis HPR
* glycerate dehydrogenase (hprA, K00018)

History
* EC 1.1.1.29 created 1961

References
* HOLZER H and HOLLDORF A. [Isolation of D-glycerate dehydrogenase, some properties of the enzyme and its application to the enzymic-optic determination of hydroxypyruvate in presence of pyruvate.] Biochem Z 329:292-312 (1957) PMID:13522707
* STAFFORD HA et al. The enzymatic reduction of hydroxypyruvic acid to D-glyceric acid in higher plants. J Biol Chem 207:621-9 (1954) PMID:13163046
